Organism: Helicobacter pylori (strain P12)

Member: Phosphatidylglycerol--prolipoprotein diacylglyceryl transferase, gene lgt (HPP12_0951), UniProt B6JMH5, EC 2.5.1.145
  L-cysteinyl-[prolipoprotein] + a 1,2-diacyl-sn-glycero-3-phospho-(1'-sn-glycerol) = an S-1,2-diacyl-sn-glyceryl-L-cysteinyl-[prolipoprotein] + sn-glycerol 1-phosphate + H(+) [RHEA:56712]
  Location: Cell inner membrane; Multi-pass membrane protein
  Evidence for the pathway: by sequence model

Pathway: lipoprotein biosynthesis (diacylglyceryl transfer) (protein modification) in Helicobacter pylori (strain P12).
